Pathway figure: Association network of differentially expressed genes (DEGs) in the MAPK pathway in the organ of Corti in Fkbp5−/− mice before acoustic overexposure (AO)
Paper: A glucocorticoid-regulating molecule, Fkbp5, may interact with mitogen-activated protein kinase signaling in the organ of Corti of mice cochleae. Asuka Sato, et al. Sci Rep. 2025;15(NA). PMC11876573, F5
Automatic matches of the figure's words to Homo sapiens gene names (unchecked): EN1, ANGEL2, JUN, TAB1

Caption: Association network of differentially expressed genes (DEGs) in the MAPK pathway in the organ of Corti in Fkbp5−/− mice before acoustic overexposure (AO). The network of DEGs in the MAPK pathway in Fkbp5−/− mice before AO as compared to wild-type mice before AO. Jun and p38 are recognized as key regulators in the protein-protein interaction network of MAPK signaling in Fkbp5−/− mice before AO. The STRING database (https://string-db.org) computed the graphical analysis of mutual relationships of DEGs as evidenced by experimentally verified interactions, co-expressions, and co-citations in curated databases and PubMed abstracts. The figure downloaded from STRING is freely available under a ‘Creative Commons BY 4.0’ license (https://creativecommons.org/licences/by/4.0/)
